MNXR164701: reaction in the MetaNetX namespace

Reaction: 7-(3-amino-5-hydroxyphenyl)-7-hydroxy-2,6-dimethyl-3,5-dioxoheptanoyl-[ansamycin PKS] + H(+) + O2 + NADPH = 7-(3-amino-2,5-dihydroxyphenyl)-7-hydroxy-2,6-dimethyl-3,5-dioxoheptanoyl-[ansaycin PKS] + NADP(+) + H2O
Mass and charge balanced.
EC numbers: 1.14.13.M73

The same reaction in each source database:
- MetaCyc RXN-20274: 7-(3-amino-5-hydroxyphenyl)-7-hydroxy-2,6-dimethyl-3,5-dioxoheptanoyl-[ansamycin PKS] + dioxygen + NADPH + H+ => 7-(3-amino-2,5-dihydroxyphenyl)-7-hydroxy-2,6-dimethyl-3,5-dioxoheptanoyl-[ansaycin PKS] + H2O + NADP+
